Caption: . Proposed Degradation Pathway of Paracetamol into Its Intermediates.
Paper: Microwave-Assisted Degradation of Paracetamol Drug Using Polythiophene-Sensitized Ag–Ag2O Heterogeneous Photocatalyst Derived from Plant Extract. Jannatun Zia, et al. ACS Omega. 2020 Jul 14;5(27):16386-16394. PMC7364436, S1
Pathway figure: Microwave-Assisted Degradation of Paracetamol Drug Using Polythiophene-Sensitized Ag–Ag2O Heterogeneous Photocatalyst Derived from Plant Extract
